Gonadal Hormones
Mus musculus, Comparative Toxicogenomics Database, MeSH D042341

Gonadal Hormones deficiency results in increased expression of mRNA:
- Chuk, Ikbkb (PMID 33373663)

Gonadal Hormones deficiency results in increased expression of protein:
- Cldn5 (PMID 33373663)

Interactions in context:
- Gonadal Hormones deficiency inhibits the reaction [Vehicle Emissions results in decreased expression of CLDN5 protein] (PMID 33373663)
- [Gonadal Hormones deficiency co-treated with Vehicle Emissions] results in decreased expression of OCLN protein (PMID 33373663)

Effects on cell and tissue processes:
- Gonadal Hormones deficiency promotes the reaction [Vehicle Emissions results in increased positive regulation of metalloendopeptidase activity], in Cerebral Cortex, Microvessels (PMID 33373663)
- Gonadal Hormones deficiency results in increased positive regulation of metalloendopeptidase activity, in Cerebral Cortex, Microvessels (PMID 33373663)
- Gonadal Hormones deficiency promotes the reaction [Vehicle Emissions results in increased positive regulation of vascular permeability], in Cerebral Cortex, Microvessels (PMID 33373663)
- Gonadal Hormones deficiency results in increased positive regulation of vascular permeability, in Cerebral Cortex, Microvessels (PMID 33373663)
- Vehicle Emissions promotes the reaction [Gonadal Hormones deficiency results in increased positive regulation of vascular permeability], in Cerebral Cortex, Microvessels (PMID 33373663)
